# Epithienamycin C
KEGG compound C17397

Properties:
  Formula: C13H18N2O5S
  Exact mass: 314.0936
  Mol weight: 314.36

Cross-references:
  CAS: 63599-16-6
  PubChem: 96023750
  ChEBI: 81060
  KNApSAcK: C00018245
  NIKKAJI: J146.630E
